Pathway figure: Innate immune activation on hemodialysis membrane surfaces
Paper: Molecular Mechanisms of Premature Aging in Hemodialysis: The Complex Interplay between Innate and Adaptive Immune Dysfunction. Vincenzo Losappio, et al. Int J Mol Sci. 2020 May;21(10):3422. PMC7279398, F2

Caption: Innate immune activation on hemodialysis membrane surfaces. Hemodialysis filters can adsorb several complement components. The adhesion of circulating IgG can induce the classical pathway activation by the binding of C1q. The adsorption of Ficolin-2 to the dialyzer can lead to the lectin pathway by the binding of circulating mannose binding lectin-associated serine proteases (MASPs). Furthermore, properdin, C3b, albumin, lipopolysaccharide (LPS), or other bacterial components in dialysis solutions or hemodialysis patient bloodstream can promote the alternative route activation after the stabilization mediated by circulating factor B. The adsorption by polysulfone membranes of regulatory components as factor H, a crucial inhibitor of C3 convertase and C3b, and clusterin, able to prevent terminal pathway activation, significantly enhances the alternative pathway activation. Complement activation will result in a higher serum increase of anaphylotoxins C3a and C5a, augmented levels of soluble C5b-9, and the induction of coagulation. IL, interleukin, TNF; Tumor Necrosis Factor. Complement effectors directly boost coagulation. For example, C3a anaphylatoxin activates platelets, enhancing their aggregation and adhesion, and C5a increases blood thrombogenicity, mainly through the upregulation of TF and PAI-1 expression on neutrophils and monocytes. From the other side, the coagulation component thrombin cleaves C3 to C3a and C3b, and C5 to C5a and C5b, thus amplifying the activation of complement. The interplay between complement and coagulation system has been mainly involved in cardiovascular complication (short-term) and inflammaging and senescence processes (in the long-term). In addition, the complement system results in the recruitment and activation of neutrophils and monocytes on dialyzer membranes, leading to a transient leukopenia. The further dysfunctional activation will lead to the release of pro-inflammatory cytokines and will promote the impairment in the Th1/Th2 ratio, and thus the alterations in the subsequent T-mediated adaptive response.
